Klk1b4 (MGI:MGI:97320)
GO-CAM causal activity model. Organism: Mus musculus.

Annotated activities:
- Klk1b4 acts causally upstream of or within positive regulation of phosphatidylinositol 3-kinase/protein kinase B signal transduction [direct assay: PMID 15728722]
- Klk1b4 acts causally upstream of or within small GTPase-mediated signal transduction [direct assay: PMID 15728722]